Canonical or Wnt/Beta-catenin–TCF/LEF signaling
Wnt your brain be inflamed? Yes, it Wnt!. Bianca Marchetti, et al. Trends Mol Med. ;19(3):144-156. PMC3595301, F1

Canonical or Wnt/β-catenin–TCF/LEF signaling. Three Wnt-dependent pathways have been proposed: canonical Wnt/β-catenin pathway and non-canonical Wnt/PCP and Wnt/Ca2+ pathways. In the canonical Wnt/β-catenin pathway (a), in the absence of Wnt ligands (or in the presence of Wnt inhibitor WIF, sFRPs, or Dkk1), cytosolic β-catenin (β-cat) is targeted to proteolytic degradation through phosphorylation by adenomatous poliposis coli (APC)–Axin–glycogen synthase kinase-3β (GSK-3β)–casein kinase 1 (CK1) destruction complex. Phosphorylated β-cat becomes ubiquitinated through action of β-transducin repeat containing protein–(β-TrCP)-dependent E3 ubiquitin ligase complex and degraded in the proteasome. In the active state, Wnt ligand binding to Fzd receptors and their coreceptors Lrp5/6 leads to the activation of the cytoplasmic protein dishevelled (Dvl), and subsequent recruitment of Axin complex to the Lrp coreceptor, resulting in inhibition of the β-catenin destruction complex. Consequently, hypophosphorylated β-cat accumulate in the cytoplasm and enter the nucleus, where it regulates target gene expression through partnerships with the TCR/LEF1 family of transcription factors, resulting in changes in gene transcription. Two types of proteins, Norrin and R-spondins (Rspo), which are unrelated to Wnt, act as Wnt agonists. In the non-canonical Wnt–Ca2+signaling pathway (b), the binding of Wnt promotes Fzd-mediated activation of pertussis Toxin-sensitive heterotrimeric guanine nucleotide-binding proteins (G proteins). This, in turn, stimulates the release of Ca2+ from intracellular stores, which leads to the activation of Ca2+-dependent effector molecules. Several Ca2+-sensitive targets – protein kinase C (PKC), Ca2+–calmodulin-dependent protein kinase II (CamKII), and the Ca2+–calmodulin-sensitive protein phosphatase calcineurin – have been identified downstream of the Wnt–Ca2+pathway. Targets of the Wnt–Ca2+pathway appear to interact with the Wnt–β-catenin pathway at multiple points. Additionally, Fzd receptors in association with Kny, Ror2, or Ryk receptors can activate JNK, promoting target gene expression through AP-1. In the non-canonical Wnt/PCP pathway, the binding of Wnts activates RhoA/B, Cdc42, or Rac1. Dsh activates Rac1 and Rac1 can also activate JNK, resulting in the NFAT pathway. Abbreviations: Dkk1, Dickkopf 1; Fzd, Frizzled; sFRPs, secreted Frizzled-related proteins; Lrp, low-density lipoprotein receptor-related protein; PCP, planar cell polarity; TCF/LEF, T cell factor/lymphoid enhancer factor; WIF, Wnt inhibitory protein; Wnt, Wingless-related MMTV integration site.

Possible Homo sapiens genes, matched automatically to the figure's text: CTNNB1, ROR2, RYK, DKK1, GSK3B, APC, CDC42, RHOA, LEF1
Possible Mus musculus genes, matched automatically to the figure's text: Ctnnb1, pcp, Ror2, Ryk, Dkk1, Apc, Cdc42, Rhoa, Lef1
